Organism: Wigglesworthia glossinidia brevipalpis

Sub-pathway: L-seryl-tRNA(Sec) from L-serine and tRNA(Sec)
Step 1 of 1: Serine--tRNA ligase, gene serS (WIGBR4890), UniProt Q8D265, EC 6.1.1.11
  tRNA(Ser) + L-serine + ATP = L-seryl-tRNA(Ser) + AMP + diphosphate + H(+) [RHEA:12292]
  tRNA(Sec) + L-serine + ATP = L-seryl-tRNA(Sec) + AMP + diphosphate + H(+) [RHEA:42580]
  Location: Cytoplasm
  Evidence for the pathway: by sequence model

Pathway: selenocysteinyl-tRNA(Sec) biosynthesis (aminoacyl-trna biosynthesis) in Wigglesworthia glossinidia brevipalpis.
